Butyrylthiocholine
Macaca, Comparative Toxicogenomics Database, MeSH D002092

Interactions in context:
- BCHE protein results in increased hydrolysis of Butyrylthiocholine (PMID 32278739)
- Isoflurophate inhibits the reaction [BCHE protein results in increased hydrolysis of Butyrylthiocholine] (PMID 32278739)
- pralidoxime inhibits the reaction [Isoflurophate inhibits the reaction [BCHE protein results in increased hydrolysis of Butyrylthiocholine]] (PMID 32278739)
- profenamine inhibits the reaction [BCHE protein results in increased hydrolysis of Butyrylthiocholine] (PMID 32278739)
